Organism: Homo sapiens
Source: CollecTRI2
Regulator class: candidate transcription cofactor
Content: signed links from curated resources and from text mining of abstracts (ExTRI2); counts in brackets are statements of an increase or a decrease

Activated targets (5):
- CDH1 (cadherin 1): ExTRI2; PMID 27922665
- CDKN1A (cyclin dependent kinase inhibitor 1A): ExTRI2; PMID 27922665
- IL6 (interleukin 6): ExTRI2 (2 up, 0 down); PMID 32473705
- LIPG (lipase G, endothelial type): ExTRI2; PMID 29350614
- MMP9 (matrix metallopeptidase 9): ExTRI2 (2 up, 0 down); PMID 32473705

Repressed targets (5):
- CASP3 (caspase 3): ExTRI2; PMID 28653881
- CDH2 (cadherin 2): ExTRI2; PMID 27922665
- IRF1 (interferon regulatory factor 1): ExTRI2 (0 up, 2 down); PMID 24886089
- NOTCH1 (notch receptor 1): ExTRI2; PMID 28263185
- TP53 (tumor protein p53): ExTRI2; PMID 37096048

Targets with no sign in the literature, given a positive sign by the database's default rules (1):
- PARP14 (poly(ADP-ribose) polymerase family member 14): ExTRI2; PMID 38182103

Regulator: DTX3L (deltex E3 ubiquitin ligase 3L)
